Kinetic measurements of one enzymatic reaction
Pseudomonas fluorescens: 4-hydroxyacetophenone monooxygenase (EC 1.14.13.84), hapE (Q93TJ5). Source: 4-Hydroxyacetophenone monooxygenase from Pseudomonas fluorescens ACB. A novel flavoprotein catalyzing Baeyer-Villiger oxidation of aromatic compounds (PMID 11322873).
  forward direction; cofactor FAD; pH 8, 30 °C; Km(4-Methylacetophenone) 0.000161 ± 3.6e-05 M, kcat 6.3 ± 0.5 s^-1, concentration(unknown compound) 5e-08 to 1e-07 M, concentration(4-Methylacetophenone) 2e-06 to 0.005 M, kcat/Km(4-Methylacetophenone) 3.9e+04 M^-1 s^-1, concentration(NADPH) 0.00025 M

Reaction: H+ + NADPH + O2 + 4-Methylacetophenone <-> H2O + NADP+ + Tolylacetate (SABIO-RK)